Glycogen biosynthesis in Rhodopirellula baltica (strain DSM 10527 / NCIMB 13988 / SH1)

Class: Glycan biosynthesis

Member: Glycogen synthase, gene glgA (RB6654), UniProt Q7UPY2, EC 2.4.1.21
  [(1->4)-alpha-D-glucosyl](n) + ADP-alpha-D-glucose = [(1->4)-alpha-D-glucosyl](n+1) + ADP + H(+) [RHEA:18189]
  Evidence for the pathway: by sequence model
Member: 1,4-alpha-glucan branching enzyme GlgB, gene glgB (RB2638), UniProt Q7UVH1, EC 2.4.1.18
  Transfers a segment of a (1->4)-alpha-D-glucan chain to a primary hydroxy group in a similar glucan chain.
  Function: Catalyzes the formation of the alpha-1,6-glucosidic linkages in glycogen by scission of a 1,4-alpha-linked oligosaccharide from growing alpha-1,4-glucan chains and the subsequent attachment of the oligosaccharide to the alpha-1,6 position.
  Evidence for the pathway: by sequence model
Member: Glucose-1-phosphate adenylyltransferase, gene glgC (RB1358), UniProt Q7UXF5, EC 2.7.7.27
  alpha-D-glucose 1-phosphate + ATP + H(+) = ADP-alpha-D-glucose + diphosphate [RHEA:12120]
  Function: Involved in the biosynthesis of ADP-glucose, a building block required for the elongation reactions to produce glycogen. Catalyzes the reaction between ATP and alpha-D-glucose 1-phosphate (G1P) to produce pyrophosphate and ADP-Glc.
  Evidence for the pathway: by sequence model
